Reaction class: C1b-C2b:*-*:C1c+C6a-C2b+C6a; C1c-C2b:O2a-*:C1b+C6a-C2b+C6a
KEGG reaction class RC00499 (atom-type changes at the reaction centre, the different atoms and the matched atoms)

Substrate-product pairs:
Fumarate / Carboxymethyloxysuccinate

Reactions:
Carboxymethyloxysuccinate <=> Fumarate + Glycolate (R01336)
